SynGO synapse annotation of Cdh10
Organism: Rattus norvegicus
Type: Gene Ontology causal activity model
Rationale: Results: "Cadherin-10 is localized to excitatory and inhibitory pre- and post-synaptic sites" - Literal "To assess pre- vs. post-synaptic location of cadherin-10, we performed immunogold-EM, which showed cadherin-10 labeling was both at the presynaptic active zone and the PSD of excitatory synapses (Fig. 2A). Double labeling for the inhibitory neurotransmitter GABA revealed that cadherin-10 gold particles were also present pre- and postsynaptically at inhibitory synapses" 30/12/2017 Pim - Based on the known transmembrane topology of the protein, the "integral component of ... membrane" term was chosen.. Experimental description: Materials and Methods: "Cortical slice preparation and imaging: Male Sprague-Dawley rats were deeply anesthetized...."

Annotated activities:
1. activity of Cdh10 [PMID 29030434]
   occurs in: postsynaptic specialization membrane (part of glutamatergic synapse (part of neocortex)) [PMID 29030434]

2. activity of Cdh10 [PMID 29030434]
   occurs in: postsynaptic specialization membrane (part of GABA-ergic synapse (part of neocortex)) [PMID 29030434]

Gene products: Cdh10